Bckdha, branched chain ketoacid dehydrogenase E1, alpha polypeptide (Macaca mulatta)

Lipid-related gene in the LIPID MAPS Proteome Database (LMP012481). Gene ID 25244. UniProt Q5EB89.

Synonyms: E1a; BCKDA;
Alternate names: 2-oxoisovalerate dehydrogenase subunit alpha, mitochondrial; BCKDE1A; BCKDH E1-alpha; branched chain alpha-ketoacid dehydrogenase subunit E1 alpha; branched chain keto acid dehydrogenase subunit E1, alpha polypeptide; branched-chain alpha-keto acid dehydrogenase E1 component alpha chain;
Map Location: 1q21
Summary: plays a role in the conversion of 3-methyl-2-oxobutanoate and lipoamide to S-(2-methylpropanoyl)dihydrolipoamide and CO2 [RGD, Feb 2006]
KEGG pathways: Leucine degradation, leucine => acetoacetate + acetyl-CoA; Metabolic pathways; Valine, leucine and isoleucine degradation
Reactome pathways: Branched-chain amino acid catabolism; Metabolism; Metabolism of amino acids and derivatives
GO function: oxidoreductase activity, acting on the aldehyde or oxo group of donors, disulfide as acceptor (IEA)
GO component: mitochondrion (IEA)
Domains: Dehydrogenase, E1 component; Thiamin diphosphate-binding fold